SoxR - Oceanospirillales/Alteromonadales
Oceanospirillales/Alteromonadales, RegPrecise 3

Biological process: Superoxide stress response
Effector: Paraquat
Regulator family: MerR
Regulator type: Transcription factor
Regulation mode: activator (repressor)
Genomes: Reinekea sp. MED297 (1 genes); Hahella chejuensis KCTC 2396 (1 genes); Marinomonas sp. MWYL1 (1 genes)
Most common sites: ACCTCAACTTTAGTTGAGGT, ACCTAAAGTTAAGTTGAGGT, ACCTCAACTTAAGTTCAGGT

Regulated gene orthologs, most conserved first:
- PF00903 (Glyoxalase/bleomycin resistance protein/dioxygenase): 1 of 3 genomes (MED297_19452)
- PF03358 (NADPH-dependent FMN reductase): 1 of 3 genomes (HCH_01442)
- PF07690 (Permease of the major facilitator superfamily): 1 of 3 genomes (Mmwyl1_1994)
